MNXR165407: digalactosyldiacylglycerol synthase

Reaction: UDP (MNXM1102128) + a 1,2-diacyl-3-O-[alpha-D-galactosyl-(1->6)-beta-D-galactosyl]-sn-glycerol (MNXM1888) + H(+) (MNXM1) = UDP-alpha-D-galactose (MNXM1104754) + a 1,2-diacyl-3-O-(beta-D-galactosyl)-sn-glycerol (MNXM741362)
Mass and charge balanced.
Compounds:
- UDP (MNXM1102128; chebi:58223), C9H11N2O12P2, charge -3, SMILES O=C1C=CN([C@@H]2O[C@H](COP(=O)([O-])OP(=O)([O-])[O-])[C@@H](O)[C@H]2O)C(=O)N1
- a 1,2-diacyl-3-O-[alpha-D-galactosyl-(1->6)-beta-D-galactosyl]-sn-glycerol (MNXM1888; chebi:28396), C17H26O15*2, charge 0, SMILES [*]C(=O)OC[C@H](CO[C@@H]1O[C@H](CO[C@H]2O[C@H](CO)[C@H](O)[C@H](O)[C@H]2O)[C@H](O)[C@H](O)[C@H]1O)OC([*])=O
- H(+) (MNXM1; mnx:PROTON), H, charge 1, SMILES [H+]
- UDP-alpha-D-galactose (MNXM1104754; chebi:66914), C15H22N2O17P2, charge -2, SMILES O=C1C=CN([C@@H]2O[C@H](COP(=O)([O-])OP(=O)([O-])O[C@H]3O[C@H](CO)[C@H](O)[C@H](O)[C@H]3O)[C@@H](O)[C@H]2O)C(=O)N1
- a 1,2-diacyl-3-O-(beta-D-galactosyl)-sn-glycerol (MNXM741362; chebi:17615), C11H16O10*2, charge 0, SMILES [*]C(=O)OC[C@H](CO[C@@H]1O[C@H](CO)[C@H](O)[C@H](O)[C@H]1O)OC([*])=O
EC numbers: 2.4.1.241 (digalactosyldiacylglycerol synthase)

The same reaction in each source database:
- Rhea 10520: a 1,2-diacyl-3-O-(beta-D-galactosyl)-sn-glycerol + UDP-alpha-D-galactose = a 1,2-diacyl-3-O-[alpha-D-galactosyl-(1->6)-beta-D-galactosyl]-sn-glycerol + UDP + H(+)
